Coenzyme M-coenzyme B heterodisulfide reduction: steps and enzymes across species

Class: Cofactor metabolism. Curated in 9 organisms.

Sub-pathway: coenzyme B and coenzyme M from coenzyme M-coenzyme B heterodisulfide
Step 1 of 1:
- Dihydromethanophenazine:CoB--CoM heterodisulfide reductase subunit D (EC 1.8.98.1), 4 proteins: methanophenazine + coenzyme B + coenzyme M = dihydromethanophenazine + coenzyme M-coenzyme B heterodisulfide
- Dihydromethanophenazine:CoB--CoM heterodisulfide reductase subunit E (EC 1.8.98.1), 4 proteins: methanophenazine + coenzyme B + coenzyme M = dihydromethanophenazine + coenzyme M-coenzyme B heterodisulfide
- Ferredoxin:CoB-CoM heterodisulfide reductase subunit A (EC 1.8.7.3), 2 proteins: coenzyme B + coenzyme M + 2 oxidized [2Fe-2S]-[ferredoxin] = coenzyme M-coenzyme B heterodisulfide + 2 reduced [2Fe-2S]-[ferredoxin] + 2 H(+)
- Ferredoxin:CoB-CoM heterodisulfide reductase subunit B (EC 1.8.7.3), 2 proteins: coenzyme B + coenzyme M + 2 oxidized [2Fe-2S]-[ferredoxin] = coenzyme M-coenzyme B heterodisulfide + 2 reduced [2Fe-2S]-[ferredoxin] + 2 H(+)
- Ferredoxin:CoB-CoM heterodisulfide reductase subunit C (EC 1.8.7.3), 2 proteins: coenzyme B + coenzyme M + 2 oxidized [2Fe-2S]-[ferredoxin] = coenzyme M-coenzyme B heterodisulfide + 2 reduced [2Fe-2S]-[ferredoxin] + 2 H(+)
- H(2):CoB-CoM heterodisulfide,ferredoxin reductase subunit A (EC 1.8.98.5), 2 proteins: coenzyme B + coenzyme M + 2 reduced [2Fe-2S]-[ferredoxin] + 2 H(+) = coenzyme M-coenzyme B heterodisulfide + 2 H2 + 2 oxidized [2Fe-2S]-[ferredoxin]
- H(2):CoB-CoM heterodisulfide,ferredoxin reductase subunit B (EC 1.8.98.5), 2 proteins: coenzyme B + coenzyme M + 2 reduced [2Fe-2S]-[ferredoxin] + 2 H(+) = coenzyme M-coenzyme B heterodisulfide + 2 H2 + 2 oxidized [2Fe-2S]-[ferredoxin]
- H(2):CoB-CoM heterodisulfide,ferredoxin reductase subunit C (EC 1.8.98.5), 2 proteins: coenzyme B + coenzyme M + 2 reduced [2Fe-2S]-[ferredoxin] + 2 H(+) = coenzyme M-coenzyme B heterodisulfide + 2 H2 + 2 oxidized [2Fe-2S]-[ferredoxin]
- Ferredoxin/F(420)H(2)-dependent CoB-CoM heterodisulfide reductase subunit A (EC 1.8.7.3, 1.8.98.4), 1 protein: coenzyme B + coenzyme M + 2 oxidized [2Fe-2S]-[ferredoxin] = coenzyme M-coenzyme B heterodisulfide + 2 reduced [2Fe-2S]-[ferredoxin] + 2 H(+); coenzyme B + 2 oxidized coenzyme F420-(gamma-L-Glu)(n) + coenzyme M + 2 reduced [2Fe-2S]-[ferredoxin] + 4 H(+) = coenzyme M-coenzyme B heterodisulfide + 2 reduced coenzyme F420-(gamma-L-Glu)(n) + 2 oxidized [2Fe-2S]-[ferredoxin]
- Ferredoxin/F(420)H(2)-dependent CoB-CoM heterodisulfide reductase subunit B (EC 1.8.7.3, 1.8.98.4), 1 protein: coenzyme B + coenzyme M + 2 oxidized [2Fe-2S]-[ferredoxin] = coenzyme M-coenzyme B heterodisulfide + 2 reduced [2Fe-2S]-[ferredoxin] + 2 H(+); coenzyme B + 2 oxidized coenzyme F420-(gamma-L-Glu)(n) + coenzyme M + 2 reduced [2Fe-2S]-[ferredoxin] + 4 H(+) = coenzyme M-coenzyme B heterodisulfide + 2 reduced coenzyme F420-(gamma-L-Glu)(n) + 2 oxidized [2Fe-2S]-[ferredoxin]
- Ferredoxin/F(420)H(2)-dependent CoB-CoM heterodisulfide reductase subunit C (EC 1.8.7.3, 1.8.98.4), 1 protein: coenzyme B + coenzyme M + 2 oxidized [2Fe-2S]-[ferredoxin] = coenzyme M-coenzyme B heterodisulfide + 2 reduced [2Fe-2S]-[ferredoxin] + 2 H(+); coenzyme B + 2 oxidized coenzyme F420-(gamma-L-Glu)(n) + coenzyme M + 2 reduced [2Fe-2S]-[ferredoxin] + 4 H(+) = coenzyme M-coenzyme B heterodisulfide + 2 reduced coenzyme F420-(gamma-L-Glu)(n) + 2 oxidized [2Fe-2S]-[ferredoxin]
- CoB--CoM heterodisulfide reductase iron-sulfur subunit A 1 (EC 1.8.98.-), 1 protein
- CoB--CoM heterodisulfide reductase iron-sulfur subunit A 2 (EC 1.8.98.-), 1 protein
- CoB--CoM heterodisulfide reductase subunit B (EC 1.8.98.-), 1 protein
- CoB--CoM heterodisulfide reductase iron-sulfur subunit C (EC 1.8.98.-), 1 protein
- CoB--CoM heterodisulfide reductase iron-sulfur subunit A (EC 1.8.98.-), 1 protein
- CoB--CoM heterodisulfide reductase subunit B 1 (EC 1.8.98.-), 1 protein
- CoB--CoM heterodisulfide reductase subunit B 2 (EC 1.8.98.-), 1 protein
- CoB--CoM heterodisulfide reductase iron-sulfur subunit C 1 (EC 1.8.98.-), 1 protein
- CoB--CoM heterodisulfide reductase iron-sulfur subunit C 2 (EC 1.8.98.-), 1 protein
- H(2)/formate:CoB-CoM heterodisulfide,ferredoxin reductase subunit A (EC 1.8.98.5, 1.8.98.6), 1 protein: coenzyme B + coenzyme M + 2 reduced [2Fe-2S]-[ferredoxin] + 2 H(+) = coenzyme M-coenzyme B heterodisulfide + 2 H2 + 2 oxidized [2Fe-2S]-[ferredoxin]; coenzyme B + coenzyme M + 2 reduced [2Fe-2S]-[ferredoxin] + 2 CO2 = coenzyme M-coenzyme B heterodisulfide + 2 formate + 2 oxidized [2Fe-2S]-[ferredoxin]
- H(2)/formate:CoB-CoM heterodisulfide,ferredoxin reductase subunit B1 (EC 1.8.98.5, 1.8.98.6), 1 protein: coenzyme B + coenzyme M + 2 reduced [2Fe-2S]-[ferredoxin] + 2 H(+) = coenzyme M-coenzyme B heterodisulfide + 2 H2 + 2 oxidized [2Fe-2S]-[ferredoxin]; coenzyme B + coenzyme M + 2 reduced [2Fe-2S]-[ferredoxin] + 2 CO2 = coenzyme M-coenzyme B heterodisulfide + 2 formate + 2 oxidized [2Fe-2S]-[ferredoxin]
- H(2)/formate:CoB-CoM heterodisulfide,ferredoxin reductase subunit B2 (EC 1.8.98.5, 1.8.98.6), 1 protein: coenzyme B + coenzyme M + 2 reduced [2Fe-2S]-[ferredoxin] + 2 H(+) = coenzyme M-coenzyme B heterodisulfide + 2 H2 + 2 oxidized [2Fe-2S]-[ferredoxin]; coenzyme B + coenzyme M + 2 reduced [2Fe-2S]-[ferredoxin] + 2 CO2 = coenzyme M-coenzyme B heterodisulfide + 2 formate + 2 oxidized [2Fe-2S]-[ferredoxin]
- H(2)/formate:CoB-CoM heterodisulfide,ferredoxin reductase subunit C1 (EC 1.8.98.5, 1.8.98.6), 1 protein: coenzyme B + coenzyme M + 2 reduced [2Fe-2S]-[ferredoxin] + 2 H(+) = coenzyme M-coenzyme B heterodisulfide + 2 H2 + 2 oxidized [2Fe-2S]-[ferredoxin]; coenzyme B + coenzyme M + 2 reduced [2Fe-2S]-[ferredoxin] + 2 CO2 = coenzyme M-coenzyme B heterodisulfide + 2 formate + 2 oxidized [2Fe-2S]-[ferredoxin]
- H(2)/formate:CoB-CoM heterodisulfide,ferredoxin reductase subunit C2 (EC 1.8.98.5, 1.8.98.6), 1 protein: coenzyme B + coenzyme M + 2 reduced [2Fe-2S]-[ferredoxin] + 2 H(+) = coenzyme M-coenzyme B heterodisulfide + 2 H2 + 2 oxidized [2Fe-2S]-[ferredoxin]; coenzyme B + coenzyme M + 2 reduced [2Fe-2S]-[ferredoxin] + 2 CO2 = coenzyme M-coenzyme B heterodisulfide + 2 formate + 2 oxidized [2Fe-2S]-[ferredoxin]
